EC 1.1.99.B1: flavin adenine dinucleotide-dependent 4-phospho-D-erythronate dehydrogenase (BRENDA)
Reaction: 4-phospho-D-erythronate + FAD = 3-hydroxy-2-oxo-4-(phosphonooxy)butanoate + FADH2
Class: Oxidoreductases > Acting on the CH-OH group of donors > With unknown physiological acceptors
Synonyms: 4PE dehydrogenase, 4PE oxidoreductase, flavin adenine dinucleotide-dependent 4-phospho-D-erythronate dehydrogenase, pdxR-encoded 4PE dehydrogenase

Tazoe, M.; Ichikawa, K.; Hoshino, T. Flavin adenine dinucleotide-dependent 4-phospho-D-erythronate dehydrogenase is responsible for the 4-phosphohydroxy-L-threonine pathway in vitamin B6 biosynthesis in Sinorhizobium meliloti (2006), J. Bacteriol., 188, 4635-4645.
Organisms: Sinorhizobium meliloti
Protein: formerly Rhizobium meliloti, strain IFO 14782
Substrates and products: 4-phospho-D-erythronate + 2,6-dichloroindophenol -> 3-hydroxy-4-phosphohydroxy-alpha-ketobutyrate + reduced 2,6-dichloroindophenol; 4-phospho-D-erythronate + FAD -> 3-hydroxy-4-phosphohydroxy-alpha-ketobutyrate + FADH2
Cofactors: FAD
Specific activity: 0.946 µmol/min/mg (0.091 mM DCIP and 0.00024 mg purified enzyme in 33 mM potassium phosphate buffer at pH 7.0)
Subunits: homodimer (2 * 53000, SDS-PAGE)
Molecular weight: 53000 Da (SDS-PAGE); 53190 Da (predicted from the pdxR DNA sequence); 106000 Da (gel filtration chromatography)
Purification: Q Sepharose FF column chromatography and Sephadex LH 20 column chromatography
Names used: 4PE dehydrogenase; 4PE oxidoreductase; flavin adenine dinucleotide-dependent 4-phospho-D-erythronate dehydrogenase; pdxR-encoded 4PE dehydrogenase